Type: fusion protein
Organism: Homo sapiens

Targets:
[this fusion protein] increases the expression of FGFR4 by transcriptional regulation (indirect). PMID 25211658
[this fusion protein] increases the expression of IGF1R by transcriptional regulation. PMID 20663909
[this fusion protein] increases the expression of JARID2 by transcriptional regulation. PMID 23435416
[this fusion protein] increases the expression of MET by transcriptional regulation. PMID 25211658
[this fusion protein] increases the expression of PDGFA by transcriptional regulation. PMID 25211658
[this fusion protein] increases the expression of SUV39H1 by transcriptional regulation (indirect). PMID 23435416

Regulator: PAX7-FOXO1
Identifier: SIGNOR-FP11